MNXR159580: reaction in the MetaNetX namespace

Reaction: 2-C-methyl-D-erythritol 2,4-cyclic diphosphate (MNXM1168) + a reduced ferredoxin [iron-sulfur] cluster (MNXM169) = 1-hydroxy-2-methyl-2-(E)-butenyl 4-diphosphate (MNXM1370497) + an oxidized ferredoxin [iron-sulfur] cluster (MNXM178) + H2O (WATER)
Not balanced or not checked.

The same reaction in each source database:
- BiGG MECDPDH4E: 1-hydroxy-2-methyl-2-(E)-butenyl 4-diphosphate + H2O H2O + Oxidized ferredoxin = 2-C-methyl-D-erythritol 2,4-cyclodiphosphate + H+ + Reduced ferredoxin
